Reaction: alpha-D-Quinovopyranose <-> beta-D-Quinovose (SABIO-RK)
MetaNetX Reaction: MNXR134013

Lactococcus lactis subsp. lactis: aldose 1-epimerase (EC 5.1.3.3). Source: Structural and kinetic studies of sugar binding to galactose mutarotase from Lactococcus lactis (PMID 12218067).
  alpha-D-Quinovopyranose => beta-D-Quinovose; rate law Michaelis-Menten; recombinant; pH 7.6, 25 °C; kcat 490 ± 30 s^-1, Km(alpha-D-Quinovopyranose) 0.037 ± 0.007 M, kcat/Km(alpha-D-Quinovopyranose) 1.3e+04 M^-1 s^-1